Coenzyme A biosynthesis in Nocardioides sp. (strain ATCC BAA-499 / JS614)

Class: Cofactor biosynthesis

Sub-pathway: CoA from (R)-pantothenate
Step 1 of 5: Pantothenate kinase, gene coaA (Noca_0895), UniProt A1SF33, EC 2.7.1.33
  (R)-pantothenate + ATP = (R)-4'-phosphopantothenate + ADP + H(+) [RHEA:16373]
  Location: Cytoplasm
  Evidence for the pathway: by sequence model
Step 1 of 5: Type III pantothenate kinase, gene coaX (Noca_0464), UniProt A1SDX1, EC 2.7.1.33
  (R)-pantothenate + ATP = (R)-4'-phosphopantothenate + ADP + H(+) [RHEA:16373]
  Cofactors: NH4(+), K(+)
  Location: Cytoplasm
  Evidence for the pathway: by sequence model
Step 4 of 5: Phosphopantetheine adenylyltransferase, gene coaD (Noca_3283), UniProt A1SLV0, EC 2.7.7.3
  (R)-4'-phosphopantetheine + ATP + H(+) = 3'-dephospho-CoA + diphosphate [RHEA:19801]
  Cofactors: Mg(2+)
  Location: Cytoplasm
  Function: Reversibly transfers an adenylyl group from ATP to 4'-phosphopantetheine, yielding dephospho-CoA (dPCoA) and pyrophosphate.
  Evidence for the pathway: by sequence model
